MNXR178483: RXN0-6445.c

Reaction: CHEY-MONOMER = MONOMER0-4170
Not balanced or not checked.

The same reaction in each source database:
- ModelSEED rxn28745 (RXN0-6445.c): MONOMER0-4170 = CHEY-MONOMER
